Organism: Homo sapiens

Receptors in cell-cell communication lists:
- SIRPA (Tyrosine-protein phosphatase non-receptor type substrate 1): listed by Baccin 2019 (via LIANA), CellPhoneDB v5, Cellinker (via LIANA), ConnectomeDB2025, ICELLNET (via LIANA), ICELLNET v2, LIANA consensus, NicheNet v2, connectomeDB2020; ligand-receptor; plasma membrane ligand; inferred from the human pair; PMID 23602662, 17070842, 15294972, 10572074
- SIRPG (Signal-regulatory protein gamma): listed by CellPhoneDB v5, Cellinker (via LIANA), ConnectomeDB2025, ICELLNET (via LIANA), ICELLNET v2, LIANA consensus, LRdb, NicheNet v2, connectomeDB2020; ligand-receptor; plasma membrane ligand; PMID 15294972, 15383453
- PCSK4 (Proprotein convertase subtilisin/kexin type 4): listed by Cellinker (via LIANA), NicheNet v2
- SCN1B (Sodium channel regulatory subunit beta-1): listed by Cellinker (via LIANA), NicheNet v2
- SIGLEC1 (Sialoadhesin): listed by Cellinker (via LIANA), NicheNet v2
- THBS1 (Thrombospondin-1): listed by ConnectomeDB2025, HPMR (via LIANA); most lists have ligand and receptor the other way round; PMID 32948210
- HLA-C (HLA class I histocompatibility antigen, C alpha chain): listed by Cellinker (via LIANA)
- SIRPB1+TYROBP: listed by CellPhoneDB v5; receptor-receptor

Ligand: CD47
Protein name: Leukocyte surface antigen CD47